Possible Homo sapiens genes, matched automatically to the figure's text: PRKAG3, PRKAB1, CDA, CYP1A2, TP53, PRKAG1, PRKAA1, PRKAG2, PRKAA2, PRKAB2

Caption: Working model based on our observations. Etomoxir inhibited fatty acid metabolism though the AMPK pathway, which catalyzed the phosphorylation of AMPK. P-p53, catalyzed by the P-AMPK, promoted the transcriptional activation of p21, the key element of G1/S arrest.
Paper: Fatty acid degradation plays an essential role in proliferation of mouse female primordial germ cells via the p53-dependent cell cycle regulation. Hui Teng, et al. Cell Cycle. 2016;15(3):425-431. PMC4943739, F5
Pathway figure: Working model based on our observations
